Ubb (ubiquitin B)
Mus musculus, PhosphoSitePlus regulatory sites

Protein type: Apoptosis; Cell cycle regulation; Cell development/differentiation; Motility/polarity/chemotaxis; Transcription regulation; Ubiquitin-like modifier
UniProt: P0CG49

Modified sites with a known effect (1):
- K63 ubiquitylation: LSDYNIQkESTLHLV | domain ubiquitin | function: molecular association, regulation | process: DNA repair, induced; chromatin organization, altered | protein binding: BRCA1 (induced); 53BP1 (induced) | PMID 25578731
